EC 2.1.1.35: tRNA (uracil(54)-C(5))-methyltransferase

Other names: 5-methyluridine(54) tRNA methyltransferase; m(5)U(54)-methyltransferase; m5U-methyltransferase; ribothymidyl synthase; RUMT; transfer RNA uracil(54) 5-methyltransferase; transfer RNA uracil(54) methylase; transfer RNA uracil 5-methyltransferase; transfer RNA uracil methylase; tRNA:m(5)U(54)-methyltransferase; tRNA(m(5)U(54))methyltransferase; tRNA(uracil-54,C(5))-methyltransferase; tRNA uracil(54) 5-methyltransferase; tRNA uracil 5-methyltransferase
Class: Transferases (EC 2.-.-.-) > Transferring one-carbon groups (EC 2.1.-.-) > Methyltransferases (EC 2.1.1.-)
Reaction catalysed:
- uridine(54) in tRNA + S-adenosyl-L-methionine = 5-methyluridine(54) in tRNA + S-adenosyl-L-homocysteine + H(+)
Rhea reactions: uridine(54) in tRNA + S-adenosyl-L-methionine = 5-methyluridine(54) in tRNA + S-adenosyl-L-homocysteine + H(+) (RHEA:42712)
Comments:
- Unlike this enzyme, EC 2.1.1.74 uses 5,10-methylenetetrahydrofolate and FADH2 to supply the atoms for methylation of U54.

Swiss-Prot proteins (195 in 193 organisms):
- Acinetobacter baumannii (strain AB0057): trmA (B7I4Y4)
- Acinetobacter baumannii (strain AB307-0294): trmA (B7H3Q6)
- Acinetobacter baumannii (strain ACICU): trmA (B2HYZ7)
- Acinetobacter baumannii (strain ATCC 17978 / DSM 105126 / CIP 53.77 / LMG 1025 / NCDC KC755 / 5377): trmA (A3M4W0)
- Acinetobacter baumannii (strain AYE): trmA (B0VCX5)
- Acinetobacter baumannii (strain SDF): trmA (B0VR22)
- Acinetobacter baylyi (strain ATCC 33305 / BD413 / ADP1): trmA (Q6FBS0)
- Actinobacillus pleuropneumoniae serotype 3 (strain JL03): trmA (B0BU06)
- Actinobacillus pleuropneumoniae serotype 5b (strain L20): trmA (A3N3R7)
- Actinobacillus pleuropneumoniae serotype 7 (strain AP76): trmA (B3GZC6)
- Actinobacillus succinogenes (strain ATCC 55618 / DSM 22257 / CCUG 43843 / 130Z): trmA (A6VLF9)
- Aeromonas hydrophila subsp. hydrophila (strain ATCC 7966 / DSM 30187 / BCRC 13018 / CCUG 14551 / JCM 1027 / KCTC 2358 / NCIMB 9240 / NCTC 8049): trmA (A0KQR3)
- Aeromonas salmonicida (strain A449): trmA (A4SHG2)
- Aggregatibacter aphrophilus (strain NJ8700) (Haemophilus aphrophilus): trmA (C6AQU6)
- Aliarcobacter butzleri (strain RM4018) (Arcobacter butzleri): trmA (A8EWU8)
- Aliivibrio fischeri (strain ATCC 700601 / ES114) (Vibrio fischeri): trmA (Q5E215)
- Aliivibrio fischeri (strain MJ11) (Vibrio fischeri): trmA (B5FCA6)
- Aliivibrio salmonicida (strain LFI1238) (Vibrio salmonicida (strain LFI1238)): trmA (B6ENT4)
- Alteromonas mediterranea (strain DSM 17117 / CIP 110805 / LMG 28347 / Deep ecotype): trmA (B4RYR7)
- Aromatoleum aromaticum (strain DSM 19018 / LMG 30748 / EbN1) (Azoarcus sp. (strain EbN1)): trmA (Q5P8D0)
- Azoarcus olearius: trmA (A1K524)
- Azotobacter vinelandii (strain DJ / ATCC BAA-1303): trmA (C1DLS8)
- Campylobacter concisus (strain 13826): trmA (A7ZDV3)
- Campylobacter curvus (strain 525.92): trmA (A7GY40)
- Campylobacter fetus subsp. fetus (strain 82-40): trmA (A0RPL1)
- Campylobacter hominis (strain ATCC BAA-381 / DSM 21671 / CCUG 45161 / LMG 19568 / NCTC 13146 / CH001A): trmA (A7I332)
- Campylobacter jejuni (strain RM1221): trmA (Q5HUW5)
- Campylobacter jejuni subsp. doylei (strain ATCC BAA-1458 / RM4099 / 269.97): trmA (A7H422)
- Campylobacter jejuni subsp. jejuni serotype O:2 (strain ATCC 700819 / NCTC 11168): trmA (Q9PP92)
- Campylobacter jejuni subsp. jejuni serotype O:23/36 (strain 81-176): trmA (A1VZH5)
- Campylobacter jejuni subsp. jejuni serotype O:6 (strain 81116 / NCTC 11828): trmA (A8FLP0)
- Campylobacter lari (strain RM2100 / D67 / ATCC BAA-1060): trmA (B9KCK3)
- Cellvibrio japonicus (strain Ueda107) (Pseudomonas fluorescens subsp. cellulosa): trmA (B3PJ74)
- Chromohalobacter israelensis (strain ATCC BAA-138 / DSM 3043 / CIP 106854 / NCIMB 13768 / 1H11) (Chromohalobacter salexigens): trmA (Q1QXW4)
- Citrobacter koseri (strain ATCC BAA-895 / CDC 4225-83 / SGSC4696): trmA (A8AKV5)
- Colwellia psychrerythraea (strain 34H / ATCC BAA-681) (Vibrio psychroerythus): trmA (Q48A12)
- Cronobacter sakazakii (strain ATCC BAA-894) (Enterobacter sakazakii): trmA (A7ML95)
- Danio rerio (Zebrafish) (Brachydanio rerio): trmt2b (A4QP75)
- Dechloromonas aromatica (strain RCB): trmA (Q47F12)
- Dichelobacter nodosus (strain VCS1703A): trmA (A5EXH9)
- Dickeya chrysanthemi (strain Ech1591) (Dickeya zeae (strain Ech1591)): trmA (C6CG41)
- Ectopseudomonas mendocina (strain ymp) (Pseudomonas mendocina): trmA (A4XQI3)
- Edwardsiella ictaluri (strain 93-146): trmA (C5BC48)
- Enterobacter sp. (strain 638): trmA (A4WG46)
- Erwinia tasmaniensis (strain DSM 17950 / CFBP 7177 / CIP 109463 / NCPPB 4357 / Et1/99): trmA (B2VGA5)
- Escherichia coli (strain 55989 / EAEC): trmA (B7LA67)
- Escherichia coli (strain ATCC 8739 / DSM 1576 / NBRC 3972 / NCIMB 8545 / WDCM 00012 / Crooks): trmA (B1IVB3)
- Escherichia coli (strain B / BL21-DE3): trmA (C5WBK5)
- Escherichia coli (strain B / REL606): trmA (C6UJK3)
- Escherichia coli (strain K12 / DH10B): trmA (B1XBX6)
- Escherichia coli (strain K12 / MC4100 / BW2952): trmA (C5A0R4)
- Escherichia coli (strain K12): trmA (P23003)
- Escherichia coli (strain SE11): trmA (B6I5I3)
- Escherichia coli (strain SMS-3-5 / SECEC): trmA (B1LNS5)
- Escherichia coli (strain UTI89 / UPEC): trmA (Q1R3U2)
- Escherichia coli O127:H6 (strain E2348/69 / EPEC): trmA (B7UNU5)
- Escherichia coli O139:H28 (strain E24377A / ETEC): trmA (A7ZUI5)
- Escherichia coli O157:H7: trmA (Q8X723)
- Escherichia coli O157:H7 (strain EC4115 / EHEC): trmA (B5Z069)
- Escherichia coli O17:K52:H18 (strain UMN026 / ExPEC): trmA (B7NFR5)
- Escherichia coli O1:K1 / APEC: trmA (A1AIE7)
- Escherichia coli O45:K1 (strain S88 / ExPEC): trmA (B7MIA5)
- Escherichia coli O6:H1 (strain CFT073 / ATCC 700928 / UPEC): trmA (Q8CXW3)
- Escherichia coli O6:K15:H31 (strain 536 / UPEC): trmA (Q0TA91)
- Escherichia coli O7:K1 (strain IAI39 / ExPEC): trmA (B7NU35)
- Escherichia coli O8 (strain IAI1): trmA (B7M721)
- Escherichia coli O81 (strain ED1a): trmA (B7MR93)
- Escherichia coli O9:H4 (strain HS): trmA (A8A773)
- Escherichia fergusonii (strain ATCC 35469 / DSM 13698 / CCUG 18766 / IAM 14443 / JCM 21226 / LMG 7866 / NBRC 102419 / NCTC 12128 / CDC 0568-73): trmA (B7LUM8)
- Glaesserella parasuis serovar 5 (strain SH0165) (Haemophilus parasuis): trmA (B8F7Z1)
- Haemophilus ducreyi (strain 35000HP / ATCC 700724): trmA (Q7U339)
- Haemophilus influenzae (strain 86-028NP): trmA (Q4QM53)
- Haemophilus influenzae (strain ATCC 51907 / DSM 11121 / KW20 / Rd): trmA (P31812)
- Haemophilus influenzae (strain PittEE): trmA (A5UDM6)
- Helicobacter hepaticus (strain ATCC 51449 / 3B1): trmA (Q7U326)
- Histophilus somni (strain 129Pt) (Haemophilus somnus): trmA (Q0I1I7)
- Histophilus somni (strain 2336) (Haemophilus somnus): trmA (B0UVN9)
- Homo sapiens (Human): TRMT2A (Q8IZ69), TRMT2B (Q96GJ1)
- Hydrogenovibrio crunogenus (strain DSM 25203 / XCL-2) (Thiomicrospira crunogena): trmA (Q31JA4)
- Idiomarina loihiensis (strain ATCC BAA-735 / DSM 15497 / L2-TR): trmA (Q5QVT1)
- Klebsiella pneumoniae subsp. pneumoniae (strain ATCC 700721 / MGH 78578): trmA (A6TGE9)
- Klebsiella variicola (strain 342) (Klebsiella pneumoniae): trmA (B5XZ11)
- Mannheimia succiniciproducens (strain KCTC 0769BP / MBEL55E): trmA (Q65PY6)
- Marinomonas sp. (strain MWYL1): trmA (A6W3C7)
- Mus musculus (Mouse): Trmt2a (Q8BNV1), Trmt2b (Q8BQJ6)
- Musicola paradisiaca (strain Ech703) (Dickeya paradisiaca) (Dickeya dadantii): trmA (C6C5A0)
- Nautilia profundicola (strain ATCC BAA-1463 / DSM 18972 / AmH): trmA (B9LA97)
- Neisseria gonorrhoeae: trmA (P55134)
- Neisseria gonorrhoeae (strain ATCC 700825 / FA 1090): trmA (Q5F757)
- Neisseria gonorrhoeae (strain NCCP11945): trmA (B4RN45)
- Neisseria meningitidis serogroup A / serotype 4A (strain DSM 15465 / Z2491): trmA (Q9JT82)
- Neisseria meningitidis serogroup B (strain ATCC BAA-335 / MC58): trmA (Q9JYA0)
- Neisseria meningitidis serogroup C (strain 053442): trmA (A9M1Q1)
- Neisseria meningitidis serogroup C / serotype 2a (strain ATCC 700532 / DSM 15464 / FAM18): trmA (A1KV88)
- Nitratiruptor sp. (strain SB155-2): trmA (A6Q2V7)
- Pasteurella multocida (strain Pm70): trmA (Q9CK32)
- Pectobacterium atrosepticum (strain SCRI 1043 / ATCC BAA-672) (Erwinia carotovora subsp. atroseptica): trmA (Q6CZB4)
- Pectobacterium carotovorum subsp. carotovorum (strain PC1): trmA (C6DHQ1)
- Photobacterium profundum (strain SS9): trmA (Q6LLU2)
- Photorhabdus laumondii subsp. laumondii (strain DSM 15139 / CIP 105565 / TT01) (Photorhabdus luminescens subsp. laumondii): trmA (Q7MAX6)
- Pongo abelii (Sumatran orangutan) (Pongo pygmaeus abelii): TRMT2B (Q5RFM7)
- Proteus mirabilis (strain HI4320): trmA (B4F1H4)
- Pseudoalteromonas atlantica (strain T6c / ATCC BAA-1087): trmA (Q15NK9)
- Pseudoalteromonas translucida (strain TAC 125): trmA (Q3ILM2)
- Pseudomonas aeruginosa (strain ATCC 15692 / DSM 22644 / CIP 104116 / JCM 14847 / LMG 12228 / 1C / PRS 101 / PAO1): trmA (Q9HV78)
- Pseudomonas aeruginosa (strain LESB58): trmA (B7V1D2)
- Pseudomonas aeruginosa (strain UCBPP-PA14): trmA (Q02FV3)
- Pseudomonas entomophila (strain DSM 28517 / CCUG 61470 / CECT 7985 / L48): trmA (Q1I4J8)
- Pseudomonas fluorescens: trmA (Q9RHS9)
- Pseudomonas fluorescens (strain ATCC BAA-477 / NRRL B-23932 / Pf-5): trmA (Q4K5P2)
- Pseudomonas fluorescens (strain Pf0-1): trmA (Q3K6G9)
- Pseudomonas fluorescens (strain SBW25): trmA (C3K2F6)
- Pseudomonas paraeruginosa (strain DSM 24068 / PA7) (Pseudomonas aeruginosa (strain PA7)): trmA (A6VCH5)
- Pseudomonas putida (strain ATCC 47054 / DSM 6125 / CFBP 8728 / NCIMB 11950 / KT2440): trmA (Q88E14)
- Pseudomonas putida (strain ATCC 700007 / DSM 6899 / JCM 31910 / BCRC 17059 / LMG 24140 / F1): trmA (A5W926)
- Pseudomonas putida (strain GB-1): trmA (B0KHR5)
- Pseudomonas putida (strain W619): trmA (B1J3Q4)
- Pseudomonas savastanoi pv. phaseolicola (strain 1448A / Race 6) (Pseudomonas syringae pv. phaseolicola (strain 1448A / Race 6)): trmA (Q48DT0)
- Pseudomonas syringae pv. syringae (strain B728a): trmA (Q4ZNF5)
- Pseudomonas syringae pv. tomato (strain ATCC BAA-871 / DC3000): trmA (Q87WA0)
- Psychromonas ingrahamii (strain DSM 17664 / CCUG 51855 / 37): trmA (A1SSL6)
- Pyrococcus abyssi (strain GE5 / Orsay): PYRAB10780 (Q9UZR7)
- Pyrococcus furiosus (strain ATCC 43587 / DSM 3638 / JCM 8422 / Vc1): PF1172 (Q8U1N4)
- Pyrococcus horikoshii (strain ATCC 700860 / DSM 12428 / JCM 9974 / NBRC 100139 / OT-3): PH1137 (O58864)
- Saccharomyces cerevisiae (strain ATCC 204508 / S288c) (Baker's yeast): TRM2 (P33753)
- Saccharophagus degradans (strain 2-40 / ATCC 43961 / DSM 17024): trmA (Q21KA1)
- Salmonella agona (strain SL483): trmA (B5F0V3)
- Salmonella arizonae (strain ATCC BAA-731 / CDC346-86 / RSK2980): trmA (A9MHG7)
- Salmonella choleraesuis (strain SC-B67): trmA (Q57H88)
- Salmonella dublin (strain CT_02021853): trmA (B5FPX9)
- Salmonella enteritidis PT4 (strain P125109): trmA (B5QXR0)
- Salmonella gallinarum (strain 287/91 / NCTC 13346): trmA (B5REZ3)
- Salmonella heidelberg (strain SL476): trmA (B4TCR0)
- Salmonella newport (strain SL254): trmA (B4T0X5)
- Salmonella paratyphi A (strain AKU_12601): trmA (B5BJN9)
- Salmonella paratyphi A (strain ATCC 9150 / SARB42): trmA (Q5PK68)
- Salmonella paratyphi B (strain ATCC BAA-1250 / SPB7): trmA (A9N0H5)
- Salmonella paratyphi C (strain RKS4594): trmA (C0Q481)
- Salmonella schwarzengrund (strain CVM19633): trmA (B4TQI0)
- Salmonella typhi: trmA (Q8Z313)
- Salmonella typhimurium (strain LT2 / SGSC1412 / ATCC 700720): trmA (P22038)
- Schizosaccharomyces pombe (strain 972 / ATCC 24843) (Fission yeast): trm2 (Q09833)
- Serratia proteamaculans (strain 568): trmA (A8GL74)
- Shewanella amazonensis (strain ATCC BAA-1098 / SB2B): trmA (A1S1Z8)
- Shewanella baltica (strain OS155 / ATCC BAA-1091): trmA (A3DA80)
- Shewanella baltica (strain OS185): trmA (A6WHQ8)
- Shewanella baltica (strain OS195): trmA (A9KW82)
- Shewanella baltica (strain OS223): trmA (B8EBM5)
- Shewanella denitrificans (strain OS217 / ATCC BAA-1090 / DSM 15013): trmA (Q12SP8)
- Shewanella frigidimarina (strain NCIMB 400): trmA (Q089S7)
- Shewanella halifaxensis (strain HAW-EB4): trmA (B0TMV6)
- Shewanella loihica (strain ATCC BAA-1088 / PV-4): trmA (A3Q962)
- Shewanella oneidensis (strain ATCC 700550 / JCM 31522 / CIP 106686 / LMG 19005 / NCIMB 14063 / MR-1): trmA (Q8CX51)
- Shewanella pealeana (strain ATCC 700345 / ANG-SQ1): trmA (A8GYV6)
- Shewanella piezotolerans (strain WP3 / JCM 13877): trmA (B8CH56)
- Shewanella putrefaciens (strain CN-32 / ATCC BAA-453): trmA (A4YB86)
- Shewanella sediminis (strain HAW-EB3): trmA (A8G1G7)
- Shewanella sp. (strain ANA-3): trmA (A0KRK4)
- Shewanella sp. (strain MR-4): trmA (Q0HNV8)
- Shewanella sp. (strain MR-7): trmA (Q0I0C6)
- Shewanella sp. (strain W3-18-1): trmA (A1RP91)
- Shewanella woodyi (strain ATCC 51908 / MS32): trmA (B1KN03)
- Shigella boydii serotype 18 (strain CDC 3083-94 / BS512): trmA (B2TWG0)
- Shigella boydii serotype 4 (strain Sb227): trmA (Q31U23)
- Shigella dysenteriae serotype 1 (strain Sd197): trmA (Q32AE5)
- Shigella flexneri: trmA (Q820Z9)
- Shigella flexneri serotype 5b (strain 8401): trmA (Q0SY26)
- Shigella sonnei (strain Ss046): trmA (Q3YV11)
- Sodalis glossinidius (strain morsitans): trmA (Q2NQZ6)
- Stutzerimonas stutzeri (strain A1501) (Pseudomonas stutzeri): trmA (A4VI15)
- Sulfurimonas denitrificans (strain ATCC 33889 / DSM 1251) (Thiomicrospira denitrificans (strain ATCC 33889 / DSM 1251)): trmA (Q30RT5)
- Sulfurovum sp. (strain NBC37-1): trmA (A6QBC0)
- Teredinibacter turnerae (strain ATCC 39867 / T7901): trmA (C5BTY4)
- Tolumonas auensis (strain DSM 9187 / NBRC 110442 / TA 4): trmA (C4L9A7)
- Vibrio atlanticus (strain LGP32) (Vibrio splendidus (strain Mel32)): trmA (B7VM88)
- Vibrio campbellii (strain ATCC BAA-1116): trmA (A7MXY6)
- Vibrio cholerae serotype O1 (strain ATCC 39315 / El Tor Inaba N16961): trmA (Q9KVJ0)
- Vibrio cholerae serotype O1 (strain ATCC 39541 / Classical Ogawa 395 / O395): trmA (A5F4M4)
- Vibrio cholerae serotype O1 (strain M66-2): trmA (C3LPZ5)
- Vibrio parahaemolyticus serotype O3:K6 (strain RIMD 2210633): trmA (Q87KN8)
- Vibrio vulnificus (strain CMCP6): trmA (Q8DD43)
- Vibrio vulnificus (strain YJ016): trmA (Q7MQ79)
- Wolinella succinogenes (strain ATCC 29543 / DSM 1740 / CCUG 13145 / JCM 31913 / LMG 7466 / NCTC 11488 / FDC 602W) (Vibrio succinogenes): trmA (Q7M7T6)
- Yersinia enterocolitica serotype O:8 / biotype 1B (strain NCTC 13174 / 8081): trmA (A1JI40)
- Yersinia pestis: trmA (Q8ZAA0)
- Yersinia pestis (strain Pestoides F): trmA (A4TRG1)
- Yersinia pestis bv. Antiqua (strain Angola): trmA (A9R6N8)
- Yersinia pestis bv. Antiqua (strain Antiqua): trmA (Q1CBU2)
- Yersinia pestis bv. Antiqua (strain Nepal516): trmA (Q1CNP1)
- Yersinia pseudotuberculosis serotype I (strain IP32953): trmA (Q66G58)
- Yersinia pseudotuberculosis serotype IB (strain PB1/+): trmA (B2JZF7)
- Yersinia pseudotuberculosis serotype O:1b (strain IP 31758): trmA (A7FD13)
- Yersinia pseudotuberculosis serotype O:3 (strain YPIII): trmA (B1JQ46)
